Curated chemical-gene interactions, Comparative Toxicogenomics Database
Organism: Solea senegalensis

The compound results in decreased expression of protein:
- ACTB, APOA-IV3, MT1, PEBP1 (PMID 20719421)

The compound results in increased expression of protein:
- CTSLB, GPX4B, PRDX6, TIMP2 (PMID 20719421)

Interactions in context:
- [the compound co-treated with Benzo(a)pyrene] results in increased expression of ACTB protein (PMID 20719421)
- [the compound co-treated with Benzo(a)pyrene] results in increased expression of APOA-IV3 protein (PMID 20719421)
- [the compound co-treated with Benzo(a)pyrene] results in increased expression of CTSLB protein (PMID 20719421)
- [the compound co-treated with Benzo(a)pyrene] affects the expression of GPX4B protein (PMID 20719421)
- [the compound co-treated with Benzo(a)pyrene] results in decreased expression of MT1 protein (PMID 20719421)
- [the compound co-treated with Benzo(a)pyrene] results in decreased expression of PEBP1 protein (PMID 20719421)
- [the compound co-treated with Benzo(a)pyrene] results in increased expression of PRDX6 protein (PMID 20719421)
- [the compound co-treated with Benzo(a)pyrene] results in increased expression of TIMP2 protein (PMID 20719421)

Compound: Cadmium Chloride (MeSH D019256)
